MNXR150266: reaction in the MetaNetX namespace

Reaction: Norcraugsodine (MNXM165024) + H(+) (MNXM1) + H2O (WATER) = 3,4-dihydroxybenzaldehyde (MNXM2779) + tyramine (MNXM603)
Mass and charge balanced.
Compounds:
- Norcraugsodine (MNXM165024; chebi:190754), C15H15NO3, charge 0, SMILES OC1=CC=C(CC/N=C/C2=CC(O)=C(O)C=C2)C=C1
- H(+) (MNXM1; mnx:PROTON), H, charge 1, SMILES [H+]
- H2O (WATER; mnx:WATER), H2O, charge 0, SMILES [H]O[H]
- 3,4-dihydroxybenzaldehyde (MNXM2779; chebi:50205), C7H6O3, charge 0, SMILES O=CC1=CC=C(O)C(O)=C1
- tyramine (MNXM603; chebi:327995), C8H12NO, charge 1, SMILES [NH3+]CCC1=CC=C(O)C=C1
EC numbers: 4.3.3.-

The same reaction in each source database:
- KEGG R08436: Tyramine + 3,4-Dihydroxybenzaldehyde <=> Norcraugsodine + H2O
- MetaCyc RXN-18120: 3,4-dihydroxybenzaldehyde + tyramine => norcraugsodine + H2O + H+
- ModelSEED rxn41580: Tyramine + Protocatechualdehyde = H2O + H+ + norcraugsodine
